MNXR133275: glutamate--cysteine ligase

Reaction: L-gamma-Glutamyl-O-methylserine + ADP + phosphate = ATP + O-Methyl-DL-serine + L-glutamate
Not balanced or not checked.
Compounds:
- L-gamma-Glutamyl-O-methylserine (MNXM168124; sabiorkM:21288)
- ADP (MNXM40333; chebi:456216), C10H12N5O10P2, charge -3, SMILES NC1=NC=NC2=C1N=CN2[C@@H]1O[C@H](COP(=O)([O-])OP(=O)([O-])[O-])[C@@H](O)[C@H]1O
- phosphate (MNXM9; chebi:43474), HO4P, charge -2, SMILES [H]OP(=O)([O-])[O-]
- ATP (MNXM3; chebi:30616), C10H12N5O13P3, charge -4, SMILES NC1=NC=NC2=C1N=CN2[C@@H]1O[C@H](COP(=O)([O-])OP(=O)([O-])OP(=O)([O-])[O-])[C@@H](O)[C@H]1O
- O-Methyl-DL-serine (MNXM739234; chebi:180594), C4H9NO3, charge 0, SMILES COCC(N)C(=O)O
- L-glutamate (MNXM741173; chebi:29985), C5H8NO4, charge -1, SMILES [NH3+][C@@H](CCC(=O)[O-])C(=O)[O-]
EC numbers: 6.3.2.2 (glutamate--cysteine ligase)

The same reaction in each source database:
- SABIO-RK 7201: ATP + L-Glutamate + O-Methylserine = ADP + Phosphate + L-gamma-Glutamyl-O-methylserine
